Reaction: (R,R)-tartrate hydro-lyase (oxaloacetate-forming)
KEGG reaction R00339

## Equation
(R,R)-Tartaric acid <=> Oxaloacetate + H2O

## Compounds
H2O (C00001, H2O)
Oxaloacetate (C00036, C4H4O5)
(R,R)-Tartaric acid (C00898, C4H6O6)

## Substrate-product pairs
Oxaloacetate / (R,R)-Tartaric acid (RC01382)

## Pathways
Glyoxylate and dicarboxylate metabolism (map00630)
Metabolic pathways (map01100)

## Enzymes
L(+)-tartrate dehydratase (EC 4.2.1.32)

## Orthologs
L(+)-tartrate dehydratase alpha subunit (ttdA, K03779): E. coli ttdA
L(+)-tartrate dehydratase beta subunit (ttdB, K03780): E. coli ttdB

## Cross-references
RHEA: 15416
